Pathway: glycolysis
Organism: Mycobacterium tuberculosis (strain CDC 1551 / Oshkosh)

Class: Carbohydrate degradation

Sub-pathway: D-glyceraldehyde 3-phosphate and glycerone phosphate from D-glucose
Step 2 of 4: Glucose-6-phosphate isomerase, gene pgi (MT0972), UniProt P9WN68, EC 5.3.1.9
  alpha-D-glucose 6-phosphate = beta-D-fructose 6-phosphate [RHEA:11816]
  Location: Cytoplasm
  Function: Catalyzes the reversible isomerization of glucose-6-phosphate to fructose-6-phosphate.
  Evidence for the pathway: by sequence model
Step 3 of 4: ATP-dependent 6-phosphofructokinase, gene pfkA (MT3090), UniProt P9WID6, EC 2.7.1.11, 2.7.1.144
  beta-D-fructose 6-phosphate + ATP = beta-D-fructose 1,6-bisphosphate + ADP + H(+) [RHEA:16109]
  D-tagatofuranose 6-phosphate + ATP = D-tagatofuranose 1,6-bisphosphate + ADP + H(+) [RHEA:12420]
  Cofactors: Mg(2+)
  Location: Cytoplasm
  Function: Catalyzes the phosphorylation of D-fructose 6-phosphate to fructose 1,6-bisphosphate by ATP, the first committing step of glycolysis (By similarity). Can also catalyze the phosphorylation of tagatose-6-phosphate (By similarity).
  Evidence for the pathway: by sequence model
Step 3 of 4: ATP-dependent 6-phosphofructokinase isozyme 2, gene pfkB (MT2088), UniProt P9WID2, EC 2.7.1.11, 2.7.1.144
  beta-D-fructose 6-phosphate + ATP = beta-D-fructose 1,6-bisphosphate + ADP + H(+) [RHEA:16109]
  D-tagatofuranose 6-phosphate + ATP = D-tagatofuranose 1,6-bisphosphate + ADP + H(+) [RHEA:12420]
  Cofactors: Mg(2+)
  Evidence for the pathway: by similarity
Step 4 of 4: Fructose-bisphosphate aldolase, gene fba (MT0379), UniProt P9WQA2, EC 4.1.2.13
  beta-D-fructose 1,6-bisphosphate = D-glyceraldehyde 3-phosphate + dihydroxyacetone phosphate [RHEA:14729]
  Cofactors: Zn(2+)

Sub-pathway: D-glyceraldehyde 3-phosphate from glycerone phosphate
Step 1 of 1: Triosephosphate isomerase, gene tpiA (MT1482), UniProt P9WG42, EC 5.3.1.1
  D-glyceraldehyde 3-phosphate = dihydroxyacetone phosphate [RHEA:18585]
  Location: Cytoplasm
  Function: Involved in the gluconeogenesis. Catalyzes stereospecifically the conversion of dihydroxyacetone phosphate (DHAP) to D-glyceraldehyde-3-phosphate (G3P).
  Evidence for the pathway: by sequence model

Sub-pathway: pyruvate from D-glyceraldehyde 3-phosphate
Step 1 of 5: Glyceraldehyde-3-phosphate dehydrogenase, gene gap (MT1480), UniProt P9WN82, EC 1.2.1.12
  D-glyceraldehyde 3-phosphate + phosphate + NAD(+) = (2R)-3-phospho-glyceroyl phosphate + NADH + H(+) [RHEA:10300]
  Location: Cytoplasm
  Evidence for the pathway: curator inference
Step 2 of 5: Phosphoglycerate kinase, gene pgk (MT1481), UniProt P9WID0, EC 2.7.2.3
  (2R)-3-phosphoglycerate + ATP = (2R)-3-phospho-glyceroyl phosphate + ADP [RHEA:14801]
  Location: Cytoplasm
Step 3 of 5: 2,3-bisphosphoglycerate-dependent phosphoglycerate mutase, gene gpmA (MT0508), UniProt P9WIC8, EC 5.4.2.11
  (2R)-2-phosphoglycerate = (2R)-3-phosphoglycerate [RHEA:15901]
  Evidence for the pathway: by sequence model
Step 4 of 5: Enolase, gene eno (MT1051), UniProt P9WNL0, EC 4.2.1.11
  (2R)-2-phosphoglycerate = phosphoenolpyruvate + H2O [RHEA:10164]
  Cofactors: Mg(2+)
  Location: Cytoplasm. Secreted. Cell surface
  Function: Catalyzes the reversible conversion of 2-phosphoglycerate (2-PG) into phosphoenolpyruvate (PEP). It is essential for the degradation of carbohydrates via glycolysis.
  Evidence for the pathway: by sequence model
Step 5 of 5: Pyruvate kinase, gene pyk (MT1653), UniProt P9WKE4, EC 2.7.1.40
  pyruvate + ATP = phosphoenolpyruvate + ADP + H(+) [RHEA:18157]
  Cofactors: Mg(2+), K(+)
